S 4048
Rattus norvegicus, Comparative Toxicogenomics Database, MeSH C403582

S 4048 results in decreased activity of protein:
- Slc37a4 (PMID 31974165)

Effects on cell and tissue processes:
- 4-hydroxy-3-(4-(2-hydroxyphenyl)phenyl)-6-oxo-7H-thieno(2,3-b)pyridine-5-carbonitrile promotes the reaction [[Glucose co-treated with S 4048] results in increased glucose 6-phosphate metabolic process], in Liver, Hepatocytes, Cells, Cultured (PMID 31974165)
- 4-hydroxy-3-(4-(2-hydroxyphenyl)phenyl)-6-oxo-7H-thieno(2,3-b)pyridine-5-carbonitrile promotes the reaction [[[Glucose co-treated with S 4048] results in increased glucose 6-phosphate metabolic process] which results in increased abundance of Glucose-6-Phosphate], in Liver, Hepatocytes, Cells, Cultured (PMID 31974165)
- 5-((6-chloro-5-(1-methylindol-5-yl)-1H-benzimidazol-2-yl)oxy)-2-methylbenzoic acid promotes the reaction [[Dihydroxyacetone co-treated with S 4048] results in increased glucose 6-phosphate metabolic process], in Liver, Hepatocytes, Cells, Cultured (PMID 31974165)
- 5-((6-chloro-5-(1-methylindol-5-yl)-1H-benzimidazol-2-yl)oxy)-2-methylbenzoic acid promotes the reaction [[[Dihydroxyacetone co-treated with S 4048] results in increased glucose 6-phosphate metabolic process] which results in increased abundance of Glucose-6-Phosphate], in Liver, Hepatocytes, Cells, Cultured (PMID 31974165)
- Adenosine Monophosphate analog inhibits the reaction [[Glucose co-treated with S 4048] results in increased glucose 6-phosphate metabolic process], in Liver, Hepatocytes, Cells, Cultured (PMID 31974165)
- Adenosine Monophosphate analog inhibits the reaction [[[Glucose co-treated with S 4048] results in increased glucose 6-phosphate metabolic process] which results in increased abundance of Glucose-6-Phosphate], in Liver, Hepatocytes, Cells, Cultured (PMID 31974165)
- Berberine inhibits the reaction [[Glucose co-treated with S 4048] results in increased glucose 6-phosphate metabolic process], in Liver, Hepatocytes, Cells, Cultured (PMID 31974165)
- Berberine inhibits the reaction [[[Glucose co-treated with S 4048] results in increased glucose 6-phosphate metabolic process] which results in increased abundance of Glucose-6-Phosphate], in Liver, Hepatocytes, Cells, Cultured (PMID 31974165)
- Dinitrophenols inhibits the reaction [[Glucose co-treated with S 4048] results in increased glucose 6-phosphate metabolic process], in Liver, Hepatocytes, Cells, Cultured (PMID 31974165)
- Dinitrophenols inhibits the reaction [[[Glucose co-treated with S 4048] results in increased glucose 6-phosphate metabolic process] which results in increased abundance of Glucose-6-Phosphate], in Liver, Hepatocytes, Cells, Cultured (PMID 31974165)
- [Glucose co-treated with S 4048] affects glucose 6-phosphate metabolic process, in Liver, Hepatocytes, Cells, Cultured (PMID 31974165)
- [[Glucose co-treated with S 4048] affects glucose 6-phosphate metabolic process] which results in increased abundance of Glucose-6-Phosphate, in Liver, Hepatocytes, Cells, Cultured (PMID 31974165)
- Metformin inhibits the reaction [[Glucose co-treated with S 4048] results in increased glucose 6-phosphate metabolic process], in Liver, Hepatocytes, Cells, Cultured (PMID 31974165)
- Metformin inhibits the reaction [[[Glucose co-treated with S 4048] results in increased glucose 6-phosphate metabolic process] which results in increased abundance of Glucose-6-Phosphate], in Liver, Hepatocytes, Cells, Cultured (PMID 31974165)
- Rotenone inhibits the reaction [[Glucose co-treated with S 4048] results in increased glucose 6-phosphate metabolic process], in Liver, Hepatocytes, Cells, Cultured (PMID 31974165)
- Rotenone inhibits the reaction [[[Glucose co-treated with S 4048] results in increased glucose 6-phosphate metabolic process] which results in increased abundance of Glucose-6-Phosphate], in Liver, Hepatocytes, Cells, Cultured (PMID 31974165)
- S 4048 results in decreased glucose 6-phosphate metabolic process, in Liver, Hepatocytes, Cells, Cultured (PMID 31974165)
- [S 4048 results in decreased glucose 6-phosphate metabolic process] which results in increased abundance of Glucose-6-Phosphate, in Liver, Hepatocytes, Cells, Cultured (PMID 31974165)
- 4-hydroxy-3-(4-(2-hydroxyphenyl)phenyl)-6-oxo-7H-thieno(2,3-b)pyridine-5-carbonitrile promotes the reaction [[Dihydroxyacetone co-treated with S 4048] results in increased glucose metabolic process], in Liver, Hepatocytes, Cells, Cultured (PMID 31974165)
- 4-hydroxy-3-(4-(2-hydroxyphenyl)phenyl)-6-oxo-7H-thieno(2,3-b)pyridine-5-carbonitrile promotes the reaction [[[Dihydroxyacetone co-treated with S 4048] results in increased glucose metabolic process] which results in increased abundance of Glucose], in Liver, Hepatocytes, Cells, Cultured (PMID 31974165)
- 4-hydroxy-3-(4-(2-hydroxyphenyl)phenyl)-6-oxo-7H-thieno(2,3-b)pyridine-5-carbonitrile promotes the reaction [[[Dihydroxyacetone co-treated with S 4048] results in increased glucose metabolic process] which results in increased abundance of Glucose-6-Phosphate], in Liver, Hepatocytes, Cells, Cultured (PMID 31974165)
- Adenosine Monophosphate analog promotes the reaction [[Dihydroxyacetone co-treated with S 4048] results in increased glucose metabolic process], in Liver, Hepatocytes, Cells, Cultured (PMID 31974165)
- Adenosine Monophosphate analog promotes the reaction [[[Dihydroxyacetone co-treated with S 4048] results in increased glucose metabolic process] which results in increased abundance of Glucose], in Liver, Hepatocytes, Cells, Cultured (PMID 31974165)
- Adenosine Monophosphate analog promotes the reaction [[[Dihydroxyacetone co-treated with S 4048] results in increased glucose metabolic process] which results in increased abundance of Glucose-6-Phosphate], in Liver, Hepatocytes, Cells, Cultured (PMID 31974165)
- [Dihydroxyacetone co-treated with S 4048] results in increased glucose metabolic process, in Liver, Hepatocytes, Cells, Cultured (PMID 31974165)
- [[Dihydroxyacetone co-treated with S 4048] results in increased glucose metabolic process] which results in increased abundance of Glucose, in Liver, Hepatocytes, Cells, Cultured (PMID 31974165)
- [[Dihydroxyacetone co-treated with S 4048] results in increased glucose metabolic process] which results in increased abundance of Glucose-6-Phosphate, in Liver, Hepatocytes, Cells, Cultured (PMID 31974165)
- Metformin inhibits the reaction [[Dihydroxyacetone co-treated with S 4048] results in increased glucose metabolic process], in Liver, Hepatocytes, Cells, Cultured (PMID 31974165)
- Metformin inhibits the reaction [[[Dihydroxyacetone co-treated with S 4048] results in increased glucose metabolic process] which results in increased abundance of Glucose], in Liver, Hepatocytes, Cells, Cultured (PMID 31974165)
- Metformin inhibits the reaction [[[Dihydroxyacetone co-treated with S 4048] results in increased glucose metabolic process] which results in increased abundance of Glucose-6-Phosphate], in Liver, Hepatocytes, Cells, Cultured (PMID 31974165)
- 5-((6-chloro-5-(1-methylindol-5-yl)-1H-benzimidazol-2-yl)oxy)-2-methylbenzoic acid inhibits the reaction [[Glucose co-treated with S 4048] results in increased glyceraldehyde-3-phosphate metabolic process], in Liver, Hepatocytes, Cells, Cultured (PMID 31974165)
- 5-((6-chloro-5-(1-methylindol-5-yl)-1H-benzimidazol-2-yl)oxy)-2-methylbenzoic acid inhibits the reaction [[[Glucose co-treated with S 4048] results in increased glyceraldehyde-3-phosphate metabolic process] which results in increased abundance of Glyceraldehyde 3-Phosphate metabolite], in Liver, Hepatocytes, Cells, Cultured (PMID 31974165)
- Adenosine Monophosphate analog inhibits the reaction [[Glucose co-treated with S 4048] results in increased glyceraldehyde-3-phosphate metabolic process], in Liver, Hepatocytes, Cells, Cultured (PMID 31974165)
- Adenosine Monophosphate analog inhibits the reaction [[[Glucose co-treated with S 4048] results in increased glyceraldehyde-3-phosphate metabolic process] which results in increased abundance of Glyceraldehyde 3-Phosphate metabolite], in Liver, Hepatocytes, Cells, Cultured (PMID 31974165)
- [Glucose co-treated with S 4048] results in increased glyceraldehyde-3-phosphate metabolic process, in Liver, Hepatocytes, Cells, Cultured (PMID 31974165)
- [[Glucose co-treated with S 4048] results in increased glyceraldehyde-3-phosphate metabolic process] which results in increased abundance of Glyceraldehyde 3-Phosphate metabolite, in Liver, Hepatocytes, Cells, Cultured (PMID 31974165)
- Metformin promotes the reaction [[Glucose co-treated with S 4048] results in increased glyceraldehyde-3-phosphate metabolic process], in Liver, Hepatocytes, Cells, Cultured (PMID 31974165)
- Metformin promotes the reaction [[[Glucose co-treated with S 4048] results in increased glyceraldehyde-3-phosphate metabolic process] which results in increased abundance of Glyceraldehyde 3-Phosphate metabolite], in Liver, Hepatocytes, Cells, Cultured (PMID 31974165)
- [Glucose co-treated with S 4048] inhibits the reaction [Ammonium Chloride results in increased NADP metabolic process], in Liver, Hepatocytes, Cells, Cultured (PMID 31974165)
- [Glucose co-treated with S 4048] inhibits the reaction [[Ammonium Chloride results in increased NADP metabolic process] which results in increased abundance of NADP], in Liver, Hepatocytes, Cells, Cultured (PMID 31974165)
- [Glucose co-treated with S 4048] results in increased NADP metabolic process, in Liver, Hepatocytes, Cells, Cultured (PMID 31974165)
- [[Glucose co-treated with S 4048] results in increased NADP metabolic process] which results in decreased abundance of NADP, in Liver, Hepatocytes, Cells, Cultured (PMID 31974165)
- [[Glucose co-treated with S 4048] results in increased susceptibility to Metformin] which results in increased NADP metabolic process, in Liver, Hepatocytes, Cells, Cultured (PMID 31974165)
- [[[Glucose co-treated with S 4048] results in increased susceptibility to Metformin] which results in increased NADP metabolic process] which results in increased abundance of NADP, in Liver, Hepatocytes, Cells, Cultured (PMID 31974165)
- Metformin inhibits the reaction [[Glucose co-treated with S 4048] results in increased NADP metabolic process], in Liver, Hepatocytes, Cells, Cultured (PMID 31974165)
- Metformin inhibits the reaction [[[Glucose co-treated with S 4048] results in increased NADP metabolic process] which results in decreased abundance of NADP], in Liver, Hepatocytes, Cells, Cultured (PMID 31974165)
- 4-hydroxy-3-(4-(2-hydroxyphenyl)phenyl)-6-oxo-7H-thieno(2,3-b)pyridine-5-carbonitrile inhibits the reaction [[Glucose co-treated with S 4048] results in increased positive regulation of glycolytic process], in Liver, Hepatocytes, Cells, Cultured (PMID 31974165)
- 4-hydroxy-3-(4-(2-hydroxyphenyl)phenyl)-6-oxo-7H-thieno(2,3-b)pyridine-5-carbonitrile inhibits the reaction [[[Glucose co-treated with S 4048] results in increased positive regulation of glycolytic process] which results in increased abundance of Glyceraldehyde 3-Phosphate metabolite], in Liver, Hepatocytes, Cells, Cultured (PMID 31974165)
